Pathway: malonyl-CoA biosynthesis
Organism: Clostridium botulinum (strain Langeland / NCTC 10281 / Type F)

Class: Lipid metabolism

Sub-pathway: malonyl-CoA from acetyl-CoA
Step 1 of 1: Acetyl-coenzyme A carboxylase carboxyl transferase subunit beta, gene accD (CLI_3820), UniProt A7GJJ0, EC 2.1.3.15
  N(6)-carboxybiotinyl-L-lysyl-[protein] + acetyl-CoA = N(6)-biotinyl-L-lysyl-[protein] + malonyl-CoA [RHEA:54728]
  Cofactors: Zn(2+)
  Location: Cytoplasm
  Function: Component of the acetyl coenzyme A carboxylase (ACC) complex. Biotin carboxylase (BC) catalyzes the carboxylation of biotin on its carrier protein (BCCP) and then the CO(2) group is transferred by the transcarboxylase to acetyl-CoA to form malonyl-CoA.
  Evidence for the pathway: by sequence model
